SynGO synapse annotation of Drd2
Organism: Mus musculus
Type: Gene Ontology causal activity model
Rationale: Fig.2: "Expression profiles of dopamine receptors in the striatum" - "In MSNs, the density of cell membrane-attached metal particles for D1R and D2R was comparably high in the soma, dendritic shaft, and dendritic spines (Fig. 2 A-C). In the neuropil, weak immunolabeling for D1R and D2R was also observed in terminals forming symmetric-but not asymmetric-synapses (Fig. 2C)." - Based on the known transmembrane topology of the protein, the "integral component of ... membrane" term was chosen.. Experimental description: "The dorsolateral portion of the striatum in adult male C57BL/6N, NL2-KO (Jackson Laboratory), CAST-KO (43), D1R-KO (44), and D2R-KO (45) mice (1-3 mo of age) was analyzed. "
Gene products: Drd2

Annotated activities:
1. activity of Drd2 [electron microscopy, immunodetection assay: PMID 27035941]
   occurs in: postsynaptic membrane (part of glutamatergic synapse (part of striatum)) [PMID 27035941]